Kinetic measurements of one enzymatic reaction
Mycobacterium tuberculosis: enoyl-[acyl-carrier-protein] reductase (NADH) (EC 1.3.1.9).
  forward direction; rate law Competitive inhibition; pH 7.5, 25 °C; concentration(NADH) 0.00025 M, concentration(unknown compound) 1e-10 to 1e-09 M, Km(2-trans-Dodecenoyl-CoA) 4.6e-05 M, Kd(Isoniazid-NAD) 1.5e-07 ± 4.2e-08 M, concentration(Isoniazid-NAD) 0 to 8e-08 M, Km(NADH) 6.6e-05 M, concentration(2-trans-Dodecenoyl-CoA) 8.5e-05 M, Kd(Isoniazid-NAD) 2.3e-08 ± 6e-09 M
  forward direction; rate law Competitive inhibition; concentration(Isoniazid-NAD) 0 to 8e-08 M, rate const. 0.0002667 ± 0.0001167 s^-1, Km(2-trans-Dodecenoyl-CoA) 4.6e-05 M, concentration(unknown compound) 1e-10 to 1e-09 M, concentration(2-trans-Dodecenoyl-CoA) 8.5e-05 M, Kd(Isoniazid-NAD) 5e-09 ± 5e-10 M, concentration(NADH) 0.00025 M, Km(NADH) 6.6e-05 M, Ki(Isoniazid-NAD) 7.5e-10 ± 8e-11 M, Kd(Isoniazid-NAD) 1e-07 ± 7.5e-08 M, Kd(Isoniazid-NAD) 1.6e-08 ± 1.1e-08 M, rate const. 0.002167 ± 0.0001667 s^-1
Mycobacterium tuberculosis: enoyl-[acyl-carrier-protein] reductase (NADH) (EC 1.3.1.9), inhA (P9WGR1). Source: The isoniazid-NAD adduct is a slow, tight-binding inhibitor of InhA, the Mycobacterium tuberculosis enoyl reductase: adduct affinity and drug resistance (PMID 14623976).
  forward direction; inhibited by Isoniazid-NAD
  values for wildtype, pH 7.5, 25.0 °C: Km(2-trans-Dodecenoyl-CoA) 4.6e-05 M, Km(NADH) 6.6e-05 M
  values for mutant I21V: Km(2-trans-Dodecenoyl-CoA) 7e-05 M, Km(NADH) 0.00012 M
  values for mutant I47T: Km(NADH) 0.000152 M, Km(2-trans-Dodecenoyl-CoA) 3.6e-05 M
  values for mutant S94A: Km(2-trans-Dodecenoyl-CoA) 0.000104 M, Km(NADH) 0.00025 M
  values for mutant M161V: Km(NADH) 0.0013 M, Km(2-trans-Dodecenoyl-CoA) 0.000307 M
  values for wildtype: Km(NADH) 6.6e-05 M, Km(2-trans-Dodecenoyl-CoA) 4.6e-05 M

Reaction: NADH + H+ + 2-trans-Dodecenoyl-CoA <-> NAD+ + Lauroyl-CoA (SABIO-RK)